Kinetic measurements of one enzymatic reaction
Agaricus bisporus: monophenol monooxygenase (EC 1.14.18.1).
  - forward direction; rate law Michaelis-Menten; pH 6.8, 25 °C; kcat 641.8 ± 29.5 s^-1, kcat/Km(4-tert-Butylcatechol) 2.29e+05 ± 3.6e+04 M^-1 s^-1, Vmax 2.439e-06 ± 1.117e-07 M s^-1, Km(4-tert-Butylcatechol) 0.0028 ± 0.0003 M, concentration(unknown compound) 3.8e-09 M
Pholiota nameko: monophenol monooxygenase (EC 1.14.18.1), tyr1 (A7BHQ9). Source: Purification, characterization, and molecular cloning of tyrosinase from Pholiota nameko (PMID 17617709).
  - forward direction; tissue fruit body; rate law Michaelis-Menten; 25 °C; Km(4-tert-Butylcatechol) 0.000163 M, kcat 294 s^-1, kcat/Km(4-tert-Butylcatechol) 1.8e+06 M^-1 s^-1

Reaction: O2 + 2 4-tert-Butylcatechol <-> 2 H2O + 2 4-tert-Butyl-o-benzoquinone (SABIO-RK)